# 4-Carboxy-1-hydroxybutyryl-ThPP + Enzyme N6-(lipoyl)lysine <=> [Dihydrolipoyllysine-residue succinyltransferase] S-glutaryldihydrolipoyllysine + Thiamin diphosphate
KEGG reaction R13167

[Equation]
4-Carboxy-1-hydroxybutyryl-ThPP + Enzyme N6-(lipoyl)lysine <=> [Dihydrolipoyllysine-residue succinyltransferase] S-glutaryldihydrolipoyllysine + Thiamin diphosphate

[Compounds]
- Thiamin diphosphate (C00068, C12H19N4O7P2S)
- [Dihydrolipoyllysine-residue succinyltransferase] S-glutaryldihydrolipoyllysine (C06157, C13H22NO4S2R)
- Enzyme N6-(lipoyl)lysine (C15972, C8H14NOS2R)
- 4-Carboxy-1-hydroxybutyryl-ThPP (C22667, C17H27N4O10P2S)

[Substrate-product pairs]
- Thiamin diphosphate / 4-Carboxy-1-hydroxybutyryl-ThPP (RC00027)
- [Dihydrolipoyllysine-residue succinyltransferase] S-glutaryldihydrolipoyllysine / Enzyme N6-(lipoyl)lysine (RC00627)
- [Dihydrolipoyllysine-residue succinyltransferase] S-glutaryldihydrolipoyllysine / 4-Carboxy-1-hydroxybutyryl-ThPP (RC02883)

[Pathways]
- Lysine degradation (map00310)
- Lipoic acid metabolism (map00785)

[Modules]
- Lysine degradation, lysine => saccharopine => acetoacetyl-CoA (M00032)

[Enzymes]
- (EC 1.2.4.-)

[Orthologs]
- 2-oxoadipate dehydrogenase E1 component (DHKTD1, K15791): human DHTKD1

[Comment]
- 2-oxoadipate dehydrogenase complex: 2-oxoadipate dehydrogenase (see R01940)
- TPP-dependent enzymatic reaction (see R13166+R13167)
- following after R13166

[References]
- Nemeria NS et al. The mitochondrial 2-oxoadipate and 2-oxoglutarate dehydrogenase complexes share their E2 and E3 components for their function and both generate reactive oxygen species. Free Radic Biol Med 115:136-145 (2018) PMID:29191460
